Palatinose degradation: steps and enzymes across species

Class: Glycan degradation. Curated in 2 organisms.

Members:
- 6-phospho-alpha-glucosidase (EC 3.2.1.-), 1 protein
- Alpha-glucosidase (EC 3.2.1.20), 1 protein: Hydrolysis of terminal, non-reducing (1->4)-linked alpha-D-glucose residues with release of alpha-D-glucose.
- Palatinase (EC 3.2.1.219), 1 protein: 6-O-alpha-D-glucopyranosyl-D-fructose + H2O = alpha-D-glucose + D-fructose
